EC 1.1.1.195: cinnamyl-alcohol dehydrogenase (BRENDA) (part 3 of 7)

Protein in Oryza sativa Japonica Group: CAD7 (Q0JA75) [Li 2009]; A0A0P0VFU1 [Dorairaj 2017]; CAD7 (Q0JA75), CAD2 (Q6ZHS4), CAD6 (Q7XWU3) (CAD7 (Q0JA75): cultivar Dongjin; CAD2 (Q6ZHS4): cultivar Dongjin; CAD6 (Q7XWU3): cultivar Dongjin) [Park 2018]
Natural substrates and products in Oryza sativa Japonica Group: cinnamyl aldehyde + NADPH + H+ -> cinnamyl alcohol + NADP+ [Dorairaj 2017]
Substrates and products in Oryza sativa Japonica Group: FC1 plays an important role in the biosynthesis of lignin and the control of culm strength in rice, especially in the first internodes, and FC1 deficiency in the first internodes is the main cause of the lodging trait in fc1 plants. FC1 mutant exhibits an abnormal development phenotype, including late heading time, semi-dwarf habit, and causes a reduction in cell wall thickness, as well as a decrease in lignin. Extracts from the first internodes and panicles of FC1 plants exhibit drastically reduced cinnamyl-alcohol dehydrogenase activity. Overexpression of FC1 does not affect the cell wall composition [Li 2009]; 4-coumaryl aldehyde + NADPH + H+ -> 4-coumaryl alcohol + NADP+ [Park 2018]; cinnamyl aldehyde + NADPH + H+ -> cinnamyl alcohol + NADP+ [Park 2018]; coniferyl aldehyde + NADPH + H+ -> coniferyl alcohol + NADP+ [Park 2018]; sinapyl aldehyde + NADPH + H+ -> sinapyl alcohol + NADP+ [Park 2018]
Cofactors in Oryza sativa Japonica Group: NADPH [Dorairaj 2017, Park 2018]
Metals and ions in Oryza sativa Japonica Group: Zn2+ (contains zinc) [Park 2018]
KM in Oryza sativa Japonica Group: 0.00266 mM for 4-coumaryl aldehyde (isoform CAD7, at pH 6.3 and 30°C) [Park 2018]; 0.00437 mM for coniferyl aldehyde (isoform CAD2, at pH 6.3 and 30°C) [Park 2018]; 0.0053 mM for cinnamyl aldehyde (isoform CAD2, at pH 6.3 and 30°C) [Park 2018]; 0.00642 mM for sinapyl aldehyde (isoform CAD7, at pH 6.3 and 30°C) [Park 2018]; 0.00819 mM for sinapyl aldehyde (isoform CAD2, at pH 6.3 and 30°C) [Park 2018]; 0.00936 mM for 4-coumaryl aldehyde (isoform CAD2, at pH 6.3 and 30°C) [Park 2018]; 0.01072 mM for sinapyl aldehyde (isoform CAD6, at pH 6.3 and 30°C) [Park 2018]; 0.01088 mM for 4-coumaryl aldehyde (isoform CAD6, at pH 6.3 and 30°C) [Park 2018]; 0.01144 mM for coniferyl aldehyde (isoform CAD7, at pH 6.3 and 30°C) [Park 2018]; 0.01411 mM for cinnamyl aldehyde (isoform CAD7, at pH 6.3 and 30°C) [Park 2018]; 0.01618 mM for coniferyl aldehyde (isoform CAD6, at pH 6.3 and 30°C) [Park 2018]; 0.02825 mM for cinnamyl aldehyde (isoform CAD6, at pH 6.3 and 30°C) [Park 2018]
kcat in Oryza sativa Japonica Group: 0.069 s-1 for 4-coumaryl aldehyde (isoform CAD7, at pH 6.3 and 30°C) [Park 2018]; 0.073 s-1 for sinapyl aldehyde (isoform CAD6, at pH 6.3 and 30°C) [Park 2018]; 0.076 s-1 for 4-coumaryl aldehyde (isoform CAD6, at pH 6.3 and 30°C) [Park 2018]; 0.128 s-1 for sinapyl aldehyde (isoform CAD7, at pH 6.3 and 30°C) [Park 2018]; 0.154 s-1 for coniferyl aldehyde (isoform CAD6, at pH 6.3 and 30°C) [Park 2018]; 0.188 s-1 for cinnamyl aldehyde (isoform CAD7, at pH 6.3 and 30°C) [Park 2018]; 0.284 s-1 for coniferyl aldehyde (isoform CAD7, at pH 6.3 and 30°C) [Park 2018]; 0.311 s-1 for cinnamyl aldehyde (isoform CAD6, at pH 6.3 and 30°C) [Park 2018]; 9.05 s-1 for cinnamyl aldehyde (isoform CAD2, at pH 6.3 and 30°C) [Park 2018]; 13.86 s-1 for 4-coumaryl aldehyde (isoform CAD2, at pH 6.3 and 30°C) [Park 2018]; 30.13 s-1 for coniferyl aldehyde (isoform CAD2, at pH 6.3 and 30°C) [Park 2018]; 41.19 s-1 for sinapyl aldehyde (isoform CAD2, at pH 6.3 and 30°C) [Park 2018]
kcat/KM in Oryza sativa Japonica Group: 6.8 mM-1 s-1 for sinapyl aldehyde (isoform CAD6, at pH 6.3 and 30°C) [Park 2018]; 7.5 mM-1 s-1 for 4-coumaryl aldehyde (isoform CAD6, at pH 6.3 and 30°C) [Park 2018]; 9.7 mM-1 s-1 for coniferyl aldehyde (isoform CAD6, at pH 6.3 and 30°C) [Park 2018]; 11.5 mM-1 s-1 for cinnamyl aldehyde (isoform CAD6, at pH 6.3 and 30°C) [Park 2018]; 13.7 mM-1 s-1 for cinnamyl aldehyde (isoform CAD7, at pH 6.3 and 30°C) [Park 2018]; 21.2 mM-1 s-1 for sinapyl aldehyde (isoform CAD7, at pH 6.3 and 30°C) [Park 2018]; 25.3 mM-1 s-1 for coniferyl aldehyde (isoform CAD7, at pH 6.3 and 30°C) [Park 2018]; 26.3 mM-1 s-1 for 4-coumaryl aldehyde (isoform CAD7, at pH 6.3 and 30°C) [Park 2018]; 1540.5 mM-1 s-1 for 4-coumaryl aldehyde (isoform CAD2, at pH 6.3 and 30°C) [Park 2018]; 2369 mM-1 s-1 for cinnamyl aldehyde (isoform CAD2, at pH 6.3 and 30°C) [Park 2018]; 5352.3 mM-1 s-1 for sinapyl aldehyde (isoform CAD2, at pH 6.3 and 30°C) [Park 2018]; 7154.8 mM-1 s-1 for coniferyl aldehyde (isoform CAD2, at pH 6.3 and 30°C) [Park 2018]
Function in Oryza sativa Japonica Group: metabolism (the enzyme is responsible for lignin biosynthesis) [Dorairaj 2017]; physiological function (isoform CAD6 is involved in developmental lignification in rice and also plays a role in the defense response against rice pathogens) [Park 2018]; physiological function (isoforms CAD2 is involved in developmental lignification in rice and also plays a role in the defense response against rice pathogens) [Park 2018]
Expression in Oryza sativa Japonica Group: up-regulated (the expression of the enzyme gene is upregulated in silicon- and paclobutrazol-treated plants) [Dorairaj 2017]; up-regulated (the expression of isoform CAD2 is induced by biotic and abiotic stresses such as Xanthomonas oryzaepv. oryzae infection and UV-irradiation) [Park 2018]; up-regulated (the expression of isoform CAD6 is induced by biotic and abiotic stresses such as Xanthomonas oryzaepv. oryzae infection and UV-irradiation) [Park 2018]
Source tissue in Oryza sativa Japonica Group: leaf (FC1 is expressed slightly more at the seedling stage than at the heading stage) [Li 2009]; main expression in sclerenchyma cell of secondary cell wall and vascular bundle region. Panicle, at the heading stage, show strong FC1 expression level [Li 2009]; root (FC1 is expressed slightly more at the seedling stage than at the heading stage) [Li 2009]; stem (FC1 is expressed slightly more at the seedling stage than at the heading stage. At the heading stage, a strong FC1 expression level in the first internode) [Li 2009]; leaf [Park 2018]; panicle [Park 2018]; root [Park 2018]; shoot [Park 2018]; stem [Park 2018]
Subunits in Oryza sativa Japonica Group: x * 38600, isoform CAD2, calculated from amino acid sequence [Park 2018]; x * 39100, isoform CAD6, calculated from amino acid sequence [Park 2018]; x * 39600, isoform CAD7, calculated from amino acid sequence [Park 2018]
Cloning in Oryza sativa Japonica Group: construct pCFC1 containing the entire 8.8 kb open reading frame, 3253 bp upstream sequences, and the 1646 bp downstream region and an empty pCAMBIA2301 vector introduced into the fc1 mutant by Agrobacterium tumefaciens-mediated transformation [Li 2009]; expressed in Escherichia coli [Park 2018]
Purification in Oryza sativa Japonica Group: Ni-NTA agarose bead chromatography [Park 2018]
Names used in Oryza sativa Japonica Group: cinnamyl alcohol dehydrogenase [Li 2009, Dorairaj 2017, Park 2018]; FC1 [Li 2009]; FLEXIBLE CULM1 [Li 2009]; CAD [Dorairaj 2017]; CAD2 (isoform) [Park 2018]; CAD6 (isoform) [Park 2018]; CAD7 (isoform) [Park 2018]

Protein in Plagiochasma appendiculatum: T1SEU9, T1SEV0 [Sun 2013]
Substrates and products in Plagiochasma appendiculatum: 4-coumarylaldehyde + NADPH + H+ -> 4-coumaryl alcohol + NADP+ (high catalytic efficiency) [Sun 2013]; 5-hydroxyconiferyl aldehyde + NADP+ -> 5-hydroxyconiferyl alcohol + NADPH + H+ (very low activity) [Sun 2013]; 5-hydroxyconiferylaldehyde + NADP+ -> 5-hydroxyconiferyl alcohol + NADPH + H+ (very low activity) [Sun 2013]; 5-hydroxyconiferylaldehyde + NADPH + H+ -> 5-hydroxyconiferyl alcohol + NADP+ (lowest catalytic efficiency) [Sun 2013]; caffeylaldehyde + NADP+ -> caffeyl alcohol + NADPH + H+ (low activity) [Sun 2013]; caffeylaldehyde + NADPH + H+ -> caffeyl alcohol + NADP+ [Sun 2013]; coniferaldehyde + NADPH + H+ -> coniferyl alcohol + NADP+ (favourite substrate) [Sun 2013]; coniferyl aldehyde + NADPH + H+ -> coniferyl alcohol + NADP+ (best substrate) [Sun 2013]; p-coumaryl aldehyde + NADPH + H+ -> p-coumaryl alcohol + NADP+ [Sun 2013]; p-coumarylaldehyde + NADPH + H+ -> p-coumaryl alcohol + NADP+ [Sun 2013]; sinapaldehyde + NADPH + H+ -> sinapyl alcohol + NADP+ [Sun 2013]; sinapyl aldehyde + NADPH + H+ -> sinapyl alcohol + NADP+ (low activity) [Sun 2013]
Cofactors in Plagiochasma appendiculatum: NADP+ [Sun 2013]; NADPH [Sun 2013]
KM in Plagiochasma appendiculatum: 0.03115 mM for coniferaldehyde (isoform CAD2, at pH 6.0 and 25°C) [Sun 2013]; 0.0382 mM for 4-coumarylaldehyde (isoform CAD2, at pH 6.0 and 25°C) [Sun 2013]; 0.06095 mM for sinapaldehyde (isoform CAD2, at pH 6.0 and 25°C) [Sun 2013]; 0.06592 mM for caffeylaldehyde (isoform CAD2, at pH 6.0 and 25°C) [Sun 2013]; 0.08554 mM for coniferaldehyde (isoform CAD1, at pH 6.0 and 25°C) [Sun 2013]; 0.09157 mM for sinapaldehyde (isoform CAD1, at pH 6.0 and 25°C) [Sun 2013]; 0.09318 mM for 5-hydroxyconiferylaldehyde (isoform CAD1, at pH 6.0 and 25°C) [Sun 2013]; 0.09463 mM for caffeylaldehyde (isoform CAD1, at pH 6.0 and 25°C) [Sun 2013]; 0.1122 mM for 4-coumarylaldehyde (isoform CAD1, at pH 6.0 and 25°C) [Sun 2013]; 0.152 mM for 5-hydroxyconiferylaldehyde (isoform CAD2, at pH 6.0 and 25°C) [Sun 2013]
kcat in Plagiochasma appendiculatum: 0.005 s-1 for 5-hydroxyconiferylaldehyde (isoform CAD1, at pH 6.0 and 25°C) [Sun 2013]; 0.005 s-1 for sinapaldehyde (isoform CAD2, at pH 6.0 and 25°C) [Sun 2013]; 0.006 s-1 for sinapaldehyde (isoform CAD1, at pH 6.0 and 25°C) [Sun 2013]; 0.007 s-1 for 5-hydroxyconiferylaldehyde (isoform CAD2, at pH 6.0 and 25°C) [Sun 2013]; 0.062 s-1 for caffeylaldehyde (isoform CAD2, at pH 6.0 and 25°C) [Sun 2013]; 0.072 s-1 for caffeylaldehyde (isoform CAD1, at pH 6.0 and 25°C) [Sun 2013]; 0.072 s-1 for coniferaldehyde (isoform CAD2, at pH 6.0 and 25°C) [Sun 2013]; 0.085 s-1 for coniferaldehyde (isoform CAD1, at pH 6.0 and 25°C) [Sun 2013]; 0.273 s-1 for 4-coumarylaldehyde (isoform CAD2, at pH 6.0 and 25°C) [Sun 2013]; 0.367 s-1 for 4-coumarylaldehyde (isoform CAD1, at pH 6.0 and 25°C) [Sun 2013]
kcat/KM in Plagiochasma appendiculatum: 0.0448 mM-1 s-1 for 5-hydroxyconiferylaldehyde (isoform CAD2, at pH 6.0 and 25°C) [Sun 2013]; 0.054 mM-1 s-1 for 5-hydroxyconiferylaldehyde (isoform CAD1, at pH 6.0 and 25°C) [Sun 2013]; 0.063 mM-1 s-1 for sinapaldehyde (isoform CAD1, at pH 6.0 and 25°C) [Sun 2013]; 0.075 mM-1 s-1 for sinapaldehyde (isoform CAD2, at pH 6.0 and 25°C) [Sun 2013]; 0.766 mM-1 s-1 for caffeylaldehyde (isoform CAD1, at pH 6.0 and 25°C) [Sun 2013]; 0.935 mM-1 s-1 for caffeylaldehyde (isoform CAD2, at pH 6.0 and 25°C) [Sun 2013]; 0.993 mM-1 s-1 for coniferaldehyde (isoform CAD1, at pH 6.0 and 25°C) [Sun 2013]; 2.322 mM-1 s-1 for coniferaldehyde (isoform CAD2, at pH 6.0 and 25°C) [Sun 2013]; 3.273 mM-1 s-1 for 4-coumarylaldehyde (isoform CAD1, at pH 6.0 and 25°C) [Sun 2013]; 7.136 mM-1 s-1 for 4-coumarylaldehyde (isoform CAD2, at pH 6.0 and 25°C) [Sun 2013]
Function in Plagiochasma appendiculatum: physiological function (the enzyme plays a role in lignin biosynthesis and the defencedefence of abiotic stresses) [Sun 2013]; physiological function (the two PaCADs, PaCAD1 and PaCAD2, play twin roles in lignin biosynthesis and the defence of abiotic stress in Plagiochasma appendiculatum) [Sun 2013]; physiological function (the two PaCADs, PaCAD1 and PaCAD2, play twin roles in lignin biosynthesis and the defencedefence of abiotic stress in Plagiochasma appendiculatum) [Sun 2013]
Expression in Plagiochasma appendiculatum: up-regulated (the expression of isoforms CAD1 and CAD2 is induced by methyl jasmonic acid treatment) [Sun 2013]; up-regulated (the expression of PaCAD1 is induced by methyl jasmonic acid (MeJA) treatment by about 2fold) [Sun 2013]; up-regulated (the expression of PaCAD2 is induced by methyl jasmonic acid (MeJA) treatment by up to 7fold) [Sun 2013]
Subunits in Plagiochasma appendiculatum: x * 35700, about, CAD1, sequence calculation [Sun 2013]; x * 36900, about, CAD2, sequence calculation [Sun 2013]; homodimer (2 * 35700, isoform CAD1, calculated from amino acid sequence) [Sun 2013]; homodimer (2 * 36900, isoform CAD2, calculated from amino acid sequence) [Sun 2013]
Molecular weight in Plagiochasma appendiculatum: 35700 Da [Sun 2013]; 36900 Da [Sun 2013]; 55000-60000 Da (gel filtration) [Sun 2013]
pH optimum in Plagiochasma appendiculatum: 5.5 (aldehyde reduction) [Sun 2013]; 5.5 (isoform CAD2) [Sun 2013]; 6 (aldehyde reduction) [Sun 2013]; 6 (isoform CAD1) [Sun 2013]
Temperature optimum in Plagiochasma appendiculatum: 25 °C [Sun 2013]; 25 °C (isoform CAD1) [Sun 2013]; 30 °C [Sun 2013]; 30 °C (isoform CAD2) [Sun 2013]
Cloning in Plagiochasma appendiculatum: gene PaCAD1, DNA and amino acid sequence determination and analysis, phylogenetic analysis, recombinant expression of His-tagged enzyme in Escherichia coli strain BL21(DE3) [Sun 2013]; gene PaCAD2, DNA and amino acid sequence determination and analysis, phylogenetic analysis, recombinant expression of His-tagged enzyme in Escherichia coli strain BL21(DE3) [Sun 2013]
Purification in Plagiochasma appendiculatum: recombinant His-tagged enzyme from Escherichia coli strain BL21(DE3) by nickel affinity chrmatography [Sun 2013]; recombinant His-tagged enzyme from Escherichia coli strain BL21(DE3) by nickel affinity chromatography [Sun 2013]
Names used in Plagiochasma appendiculatum: CAD1 [Sun 2013]; CAD1 (isoform) [Sun 2013]; CAD2 [Sun 2013]; CAD2 (isoform) [Sun 2013]; cinnamyl alcohol dehydrogenase [Sun 2013]

Protein in Sinopodophyllum hexandrum: studied in [Bhattacharyya 2016]
Natural substrates and products in Sinopodophyllum hexandrum: cinnamaldehyde + NADPH + H+ -> cinnamyl alcohol + NADP+ [Bhattacharyya 2016]; coniferaldehyde + NADPH + H+ -> coniferyl alcohol + NADP+ (isoform CAD3 has a higher binding preference with coniferaldehyde over sinapaldehyde, followed by isoforms CAD4, CAD2, and CAD1, respectively) [Bhattacharyya 2016]; coniferyl aldehyde + NADPH + H+ <=> coniferyl alcohol + NADP+ [Bhattacharyya 2016]; sinapaldehyde + NADPH + H+ -> sinapyl alcohol + NADP+ [Bhattacharyya 2016]; sinapyl aldehyde + NADPH + H+ <=> sinapyl alcohol + NADP+ [Bhattacharyya 2016]
Cofactors in Sinopodophyllum hexandrum: NADP+ [Bhattacharyya 2016]; NADPH [Bhattacharyya 2016]
Metals and ions in Sinopodophyllum hexandrum: Zn2+ (required) [Bhattacharyya 2016]
KM in Sinopodophyllum hexandrum: 0.0369 mM for coniferaldehyde (isoform CAD1, at pH 7.5 and 30°C) [Bhattacharyya 2016]; 0.04792 mM for sinapaldehyde (isoform CAD1, at pH 7.5 and 30°C) [Bhattacharyya 2016]; 0.0676 mM for coniferaldehyde (isoform CAD3, at pH 7.5 and 30°C) [Bhattacharyya 2016]; 0.0797 mM for coniferaldehyde (isoform CAD4, at pH 7.5 and 30°C) [Bhattacharyya 2016]; 0.1136 mM for coniferaldehyde (isoform CAD2, at pH 7.5 and 30°C) [Bhattacharyya 2016]; 0.1378 mM for sinapaldehyde (isoform CAD2, at pH 7.5 and 30°C) [Bhattacharyya 2016]; 0.1699 mM for sinapaldehyde (isoform CAD4, at pH 7.5 and 30°C) [Bhattacharyya 2016]; 0.2082 mM for sinapaldehyde (isoform CAD3, at pH 7.5 and 30°C) [Bhattacharyya 2016]
kcat in Sinopodophyllum hexandrum: 2.4 s-1 for sinapaldehyde (isoform CAD3, at pH 7.5 and 30°C) [Bhattacharyya 2016]; 2.76 s-1 for sinapaldehyde (isoform CAD4, at pH 7.5 and 30°C) [Bhattacharyya 2016]; 3.4 s-1 for sinapaldehyde (isoform CAD2, at pH 7.5 and 30°C) [Bhattacharyya 2016]; 7.9 s-1 for coniferaldehyde (isoform CAD1, at pH 7.5 and 30°C) [Bhattacharyya 2016]; 8.3 s-1 for sinapaldehyde (isoform CAD1, at pH 7.5 and 30°C) [Bhattacharyya 2016]; 9 s-1 for coniferaldehyde (isoform CAD2, at pH 7.5 and 30°C) [Bhattacharyya 2016]; 10.8 s-1 for coniferaldehyde (isoform CAD4, at pH 7.5 and 30°C) [Bhattacharyya 2016]; 12 s-1 for coniferaldehyde (isoform CAD3, at pH 7.5 and 30°C) [Bhattacharyya 2016]
kcat/KM in Sinopodophyllum hexandrum: 11 mM-1 s-1 for sinapaldehyde (isoform CAD3, at pH 7.5 and 30°C) [Bhattacharyya 2016]; 16 mM-1 s-1 for sinapaldehyde (isoform CAD4, at pH 7.5 and 30°C) [Bhattacharyya 2016]; 24 mM-1 s-1 for sinapaldehyde (isoform CAD2, at pH 7.5 and 30°C) [Bhattacharyya 2016]; 70 mM-1 s-1 for coniferaldehyde (isoform CAD2, at pH 7.5 and 30°C) [Bhattacharyya 2016]; 130 mM-1 s-1 for coniferaldehyde (isoform CAD4, at pH 7.5 and 30°C) [Bhattacharyya 2016]; 170 mM-1 s-1 for sinapaldehyde (isoform CAD1, at pH 7.5 and 30°C) [Bhattacharyya 2016]; 180 mM-1 s-1 for coniferaldehyde (isoform CAD3, at pH 7.5 and 30°C) [Bhattacharyya 2016]; 210 mM-1 s-1 for coniferaldehyde (isoform CAD1, at pH 7.5 and 30°C) [Bhattacharyya 2016]
Function in Sinopodophyllum hexandrum: enzyme molecular docking analysis with substrates, active site structure, structure comparisons between isozymes, overview [Bhattacharyya 2016]; physiological function (CAD catalyzes the synthesis of coniferyl alcohol and sinapyl alcohol from coniferaldehyde (CAld) and sinapaldehyde respectively. Coniferyl alcohol can produce both lignin and lignan while sinapyl alcohol produces only lignin. Accumulation of ptox and lignin in PhCAD1-4 isoforms overexpressing transgenic lines, overview. Podophyllotoxin (ptox) is a therapeutically important lignan with economic importance derived from Podophyllum hexandrum and is used as a precursor for the synthesis of anticancer drugs etoposide, teniposide and etopophose) [Bhattacharyya 2016]
Expression in Sinopodophyllum hexandrum: up-regulated (the CAD genes are strongly upregulated by methyljasmonate, transcriptome analysis, overview) [Bhattacharyya 2016]; up-regulated (the CAD genes are strongly upregulated by methyljasmonate, transcriptome analysis, overview. Accumulation of ptox and lignin in PhCAD1-4 isoforms overexpressing transgenic lines, overview) [Bhattacharyya 2016]
Source tissue in Sinopodophyllum hexandrum: callus (from leaves) [Bhattacharyya 2016]; cell suspension culture [Bhattacharyya 2016]; leaf [Bhattacharyya 2016]
Variants in Sinopodophyllum hexandrum: in PhCAD1 the active site residue G302 from the sinapyl alcohol dehydrogenase, SAD, is mutated to C302 and active site residue A293 is mutated to M293. Accumulation of ptox and lignin in PhCAD1-4 isoforms overexpressing transgenic lines, overview [Bhattacharyya 2016]; in PhCAD2 the active site residue G302 from the sinapyl alcohol dehydrogenase, SAD, is mutated to A300 and active site residue A293 is mutated to D290 [Bhattacharyya 2016]; in PhCAD3 the active site residue G302 from the sinapyl alcohol dehydrogenase, SAD, is conserved, but active site residue A293 is mutated to T290. Accumulation of ptox and lignin in PhCAD1-4 isoforms overexpressing transgenic lines, overview [Bhattacharyya 2016]; in PhCAD4 the active site residue G302 from the sinapyl alcohol dehydrogenase, SAD, is conserved, but active site residue A293 is mutated to M296 [Bhattacharyya 2016]
Subunits in Sinopodophyllum hexandrum: x * 38700, isoform CAD4, calculated from amino acid sequence [Bhattacharyya 2016]; x * 38800, isoform CAD4, calculated from amino acid sequence [Bhattacharyya 2016]; x * 38900, isoform CAD4, calculated from amino acid sequence [Bhattacharyya 2016]; x * 42100, isoform CAD4, calculated from amino acid sequence [Bhattacharyya 2016]
Molecular weight in Sinopodophyllum hexandrum: 38700 Da [Bhattacharyya 2016]; 38800 Da [Bhattacharyya 2016]; 38900 Da [Bhattacharyya 2016]; 42100 Da [Bhattacharyya 2016]
pH optimum in Sinopodophyllum hexandrum: 7.5 [Bhattacharyya 2016]
Temperature optimum in Sinopodophyllum hexandrum: 30 °C [Bhattacharyya 2016]
pI in Sinopodophyllum hexandrum: 5.9 (isoform CAD4, calculated from amino acid sequence) [Bhattacharyya 2016]; 6 (isoform CAD3, calculated from amino acid sequence) [Bhattacharyya 2016]; 6.2 (isoform CAD2, calculated from amino acid sequence) [Bhattacharyya 2016]; 6.5 (isoform CAD1, calculated from amino acid sequence) [Bhattacharyya 2016]
Cloning in Sinopodophyllum hexandrum: expressed in Escherichia coli BL21(DE3) cells [Bhattacharyya 2016]; gene PhCAD1, DNA and amino acid sequence determination and analysis, genotyping and phylogenetic analysis and transcriptome analysis, semi-quantitative RT-PCR enzyme expression analysis, overview. Recombinant expression of His-tagged enzyme [Bhattacharyya 2016]; gene PhCAD2, DNA and amino acid sequence determination and analysis, genotyping and phylogenetic analysis and transcriptome analysis, semi-quantitative RT-PCR enzyme expression analysis, overview. Recombinant expression of His-tagged enzyme [Bhattacharyya 2016]; gene PhCAD3, DNA and amino acid sequence determination and analysis, genotyping and phylogenetic analysis and transcriptome analysis, semi-quantitative RT-PCR enzyme expression analysis, overview. Recombinant expression of His-tagged enzyme [Bhattacharyya 2016]; gene PhCAD4, DNA and amino acid sequence determination and analysis, genotyping and phylogenetic analysis and transcriptome analysis, semi-quantitative RT-PCR enzyme expression analysis, overview. Recombinant expression of His-tagged enzyme [Bhattacharyya 2016]
Purification in Sinopodophyllum hexandrum: Ni-NTA column chromatography [Bhattacharyya 2016]
Names used in Sinopodophyllum hexandrum: CAD [Bhattacharyya 2016]; CAD1 (isoform) [Bhattacharyya 2016]; CAD2 (isoform) [Bhattacharyya 2016]; CAD3 (isoform) [Bhattacharyya 2016]; CAD4 (isoform) [Bhattacharyya 2016]; cinnamyl alcohol dehydrogenase [Bhattacharyya 2016]; PhCAD1 [Bhattacharyya 2016]; PhCAD2 [Bhattacharyya 2016]; PhCAD3 [Bhattacharyya 2016]; PhCAD4 [Bhattacharyya 2016]

Protein in Medicago truncatula: A0A072UJB3 [Zhao 2013]; studied in [Pan 2014]
Natural substrates and products in Medicago truncatula: cinnamaldehyde + NADPH + H+ <=> cinnamyl alcohol + NADP+ [Pan 2014]; cinnamyl alcohol + NADP+ <=> cinnamaldehyde + NADPH + H+ [Pan 2014]; coniferyl alcohol + NADP+ <=> coniferyl aldehyde + NADPH + H+ [Pan 2014]; coniferyl aldehyde + NADPH + H+ <=> coniferyl alcohol + NADP+ [Pan 2014]; p-coumaryl alcohol + NADP+ <=> p-coumaryl aldehyde + NADPH + H+ [Pan 2014]; sinapyl alcohol + NADP+ <=> sinapyl aldehyde + NADPH + H+ [Pan 2014]; sinapyl aldehyde + NADPH + H+ <=> sinapyl alcohol + NADP+ [Pan 2014]
Substrates and products in Medicago truncatula: 4-coumarylaldehyde + NADPH + H+ -> 4-coumaryl alcohol + NADP+ (catalytic preference for 4-coumaraldehyde) [Zhao 2013]; coniferaldehyde + NADPH + H+ -> coniferyl alcohol + NADP+ [Zhao 2013]; sinapylaldehyde + NADPH + H+ -> sinapyl alcohol + NADP+ [Zhao 2013]; the enzyme Mt-CAD2 shows low activity with all substrates and compared to the activities of Mt-CAD1, substrate binding and specificity of Mt-CAD2, overview [Pan 2014]
Cofactors in Medicago truncatula: NADPH [Zhao 2013, Pan 2014]; NADP+ [Pan 2014]
KM in Medicago truncatula: 0.0066 mM for coniferyl aldehyde (wild-type Mt-CAD2, pH and temperature not specified in the publication) [Pan 2014]; 0.008 mM for p-coumaryl aldehyde (Mt-CAD1, pH and temperature not specified in the publication) [Pan 2014]; 0.0085 mM for coniferyl aldehyde (Mt-CAD1, pH and temperature not specified in the publication) [Pan 2014]; 0.0094 mM for p-coumaryl aldehyde (wild-type Mt-CAD2, pH and temperature not specified in the publication) [Pan 2014]; 0.0109 mM for sinapyl aldehyde (Mt-CAD1, pH and temperature not specified in the publication) [Pan 2014]; 0.235 mM for sinapyl aldehyde (Mt-CAD2 mutant Y136F/F226A, pH and temperature not specified in the publication) [Pan 2014]; 0.279 mM for sinapyl aldehyde (Mt-CAD2 mutant Y136F, pH and temperature not specified in the publication) [Pan 2014]; 0.283 mM for sinapyl aldehyde (Mt-CAD2 mutant F226A, pH and temperature not specified in the publication) [Pan 2014]; 0.73 mM for sinapyl aldehyde (wild-type Mt-CAD2, pH and temperature not specified in the publication) [Pan 2014]
kcat in Medicago truncatula: 0.024 s-1 for sinapyl aldehyde (Mt-CAD2, pH and temperature not specified in the publication) [Pan 2014]; 0.039 s-1 for sinapyl aldehyde (Mt-CAD2 mutant Y136F, pH and temperature not specified in the publication) [Pan 2014]; 0.044 s-1 for sinapyl aldehyde (Mt-CAD2 mutant F226A, pH and temperature not specified in the publication) [Pan 2014]; 0.083 s-1 for sinapyl aldehyde (Mt-CAD2 mutant Y136F/F226A, pH and temperature not specified in the publication) [Pan 2014]; 0.1 s-1 for coniferyl aldehyde (Mt-CAD2, pH and temperature not specified in the publication) [Pan 2014]; 0.46 s-1 for p-coumaryl aldehyde (Mt-CAD2, pH and temperature not specified in the publication) [Pan 2014]; 9.1 s-1 for coniferyl aldehyde (Mt-CAD1, pH and temperature not specified in the publication) [Pan 2014]; 10.2 s-1 for sinapyl aldehyde (Mt-CAD1, pH and temperature not specified in the publication) [Pan 2014]; 15.6 s-1 for p-coumaryl aldehyde (Mt-CAD1, pH and temperature not specified in the publication) [Pan 2014]
kcat/KM in Medicago truncatula: 0.0328 mM-1 s-1 for sinapyl aldehyde (Mt-CAD2, pH and temperature not specified in the publication) [Pan 2014]; 0.14 mM-1 s-1 for sinapyl aldehyde (Mt-CAD2 mutant Y136F, pH and temperature not specified in the publication) [Pan 2014]; 0.156 mM-1 s-1 for sinapyl aldehyde (Mt-CAD2 mutant F226A, pH and temperature not specified in the publication) [Pan 2014]; 0.354 mM-1 s-1 for sinapyl aldehyde (Mt-CAD2 mutant Y136F/F226A, pH and temperature not specified in the publication) [Pan 2014]; 15.3 mM-1 s-1 for coniferyl aldehyde (Mt-CAD2, pH and temperature not specified in the publication) [Pan 2014]; 48.9 mM-1 s-1 for p-coumaryl aldehyde (Mt-CAD2, pH and temperature not specified in the publication) [Pan 2014]; 926 mM-1 s-1 for sinapyl aldehyde (Mt-CAD1, pH and temperature not specified in the publication) [Pan 2014]; 1070 mM-1 s-1 for coniferyl aldehyde (Mt-CAD1, pH and temperature not specified in the publication) [Pan 2014]; 1950 mM-1 s-1 for p-coumaryl aldehyde (Mt-CAD1, pH and temperature not specified in the publication) [Pan 2014]
Function in Medicago truncatula: malfunction (loss of function of cinnamyl alcohol dehydrogenase 1 leads to unconventional lignin and a temperature-sensitive growth defect in Medicago truncatula. Insertion mutants Medicago truncatula show reduced lignin autofluorescence under UV microscopy and red coloration in interfascicular fibers. The phenotype is caused by insertion of retrotransposons into a gene annotated as encoding cinnamyl alcohol dehydrogenase, CAD1. NMR analysis indicates that the lignin is derived almost exclusively from coniferaldehyde and sinapaldehyde and is therefore strikingly different from classical lignins, which are derived mainly from coniferyl and sinapyl alcohols. Despite such a major alteration in lignin structure, the plants appear normal under standard conditions in the greenhouse or growth chamber.The plants are dwarfed when grown at 30°C. Glycome profiling reveals an increased extractability of some xylan and pectin epitopes from the cell walls of the cad1-1 mutant but decreased extractability of others, suggesting that aldehyde-dominant lignin significantly alters cell wall structure) [Zhao 2013]; evolution (enzyme CAD2 is a member of the short-chain dehydrogenase/reductase (SDR) superfamily, the SDR108E family together with a SDR115E daughter branch. Mt-CAD2 resides in the flowering plant phenylacetaldehyde-reductase subgroup. There are two CADs in Medicago truncatula, CAD1 and CAD2, which represent a classical and an atypical CAD belonging to the MDR and SDR families, respectively. Mt-CAD1 is highly active with all three substrates, coumaraldehyde, coniferaldehyde, and sinapaldehyde. By contrast, Mt-CAD2 exhibits relatively modest activity. The turnover rates (kcat) with coumaraldehyde, coniferaldehyde, and sinapaldehyde are only 3, 1, and 0.25%, respectively, of those for Mt-CAD1) [Pan 2014]; evolution (enzyme CAD2 is a member of the short-chain dehydrogenase/reductase (SDR) superfamily. There are two CADs in Medicago truncatula, CAD1 and CAD2, which represent a classical and an atypical CAD belonging to the MDR and SDR families, respectively. Mt-CAD1 is highly active with all three substrates, coumaraldehyde, coniferaldehyde, and sinapaldehyde. By contrast, Mt-CAD2 exhibits relatively modest activity. The turnover rates (kcat) with coumaraldehyde, coniferaldehyde, and sinapaldehyde are only 3, 1, and 0.25%, respectively, of those for Mt-CAD1) [Pan 2014]; metabolism (cinnamoyl-CoA reductase and cinnamyl-alcohol dehydrogenase are key enzymes of monolignol biosynthesis) [Pan 2014]
Function in Medicago truncatula: the reaction mechanism involves a canonical SDR catalytic triad. Enzyme CAD2 shows substantial conformational flexibility, which plays an important role in the establishment of catalytically productive complexes of the enzyme with its NADPH and phenolic substrates. Mmolecular modeling and docking studies elucidate the specific interactions of Mt-CAD1 and Mt-CAD2 with NADPH and substrates, structural modeling of Mt-CAD1, overview [Pan 2014]; the reaction mechanism involves a canonical SDR catalytic triad. Enzyme CAD2 shows substantial conformational flexibility, which plays an important role in the establishment of catalytically productive complexes of the enzyme with its NADPH and phenolic substrates. Molecular modeling and docking studies elucidate the specific interactions of Mt-CAD1 and Mt-CAD2 with NADPH and substrates, binding pockets for NADP(H) co-substrate and phenolic-aldehyde substrate in Mt-CAD2, overview [Pan 2014]
Variants in Medicago truncatula: identification of Tnt1 retrotransposon insertion cad1-1 and cad1-2 mutants of Medicago truncatula that show reduced lignin autofluorescence under UV microscopy and red coloration in interfascicular fibers, Tnt1 retrotransposon insertion-mutagenized Medicago truncatula plants usually contain 20-50 insertions per plant. The phenotype is caused by insertion of retrotransposons into a gene CAD1. Microarray analysis with RNA isolated from stem internodes of the cad1-1 mutant. NMR analysis indicates that the lignin is derived almost exclusively from coniferaldehyde and sinapaldehyde and is therefore strikingly different from classical lignins, which are derived mainly from coniferyl and sinapyl alcohols. Normal growth under standard conditions in the greenhouse or growth chamber, but dwarfed plants when grown at 30°C. Glycome profiling reveals increased extractability of some xylan and pectin epitopes from the cell walls of the cad1-1 mutant but decreased extractability of others, suggesting that aldehyde-dominant lignin significantly alters cell wall structure [Zhao 2013]; F226A (site-directed mutagenesis, the mutation leads to an enlarged phenolic binding site resulting in a 4fold increase in activity with sinapaldehyde, which in comparison to the smaller coumaraldehyde and coniferaldehyde substrates is disfavored by wild-type CAD2) [Pan 2014]; K169A (site-directed mutagenesis, inactive mutant) [Pan 2014]; structure-based mutagenesis of Mt-CAD2 reveals and confirms the roles of key residues involved in catalysis and substrate binding and affords the engineering of catalytically active variants with increased turnover of sinapaldehyde [Pan 2014]; S130A (site-directed mutagenesis, inactive mutant) [Pan 2014]; Y136F (site-directed mutagenesis, the mutation leads to an enlarged phenolic binding site resulting in a 10fold increase in activity with sinapaldehyde, which in comparison to the smaller coumaraldehyde and coniferaldehyde substrates is disfavored by wild-type CAD2) [Pan 2014]; Y136F/F226A (site-directed mutagenesis, the mutation leads to an enlarged phenolic binding site resulting in a 10fold increase in activity with sinapaldehyde, which in comparison to the smaller coumaraldehyde and coniferaldehyde substrates is disfavored by wild-type CAD2) [Pan 2014]; Y165A (site-directed mutagenesis, inactive mutant) [Pan 2014]; Y165F (site-directed mutagenesis, inactive mutant) [Pan 2014]
Subunits in Medicago truncatula: alpha-helical and beta-strand segments of Mt-CAD2, modelling, overview [Pan 2014]
pH optimum in Medicago truncatula: 6.25 (aldehyde reduction, assay at) [Pan 2014]
Temperature optimum in Medicago truncatula: 30 °C (aldehyde reduction, assay at) [Pan 2014]
Cloning in Medicago truncatula: expressed in Escherichia coli BL21(DE3) cells [Zhao 2013]; gene cad1, DNA and amino acid sequence determination and analysis, MtCAD1 is obtained by reverse genetic screening, genotying, RT-PCR analysis of CAD1 transcripts in cad1-1 and cad1-2 mutant and wild-type lines. The coding sequence of CAD1 driven by the 35S promoter is used for complementation of the cad1-1 mutant. The lignin level in the mutant is significantly restored, and the indene signature disappears, in six independent transformation events. MtCAD1 can also rescue the phenotype of the Arabidopsis thaliana cad4/cad5 double knockout mutant, in which the red coloration in the fibers of the double mutant is no longer visible in the complemented line, and acetyl bromide lignin levels are also partially rescued [Zhao 2013]; diverse CAD or CAD-like genes in Medicago trunculata, phylogenetic analysis, recombinant expression of His-tagged Mt-CAD1 wild-type in Escherichia coli strain Rosetta2 [Pan 2014]; diverse CAD or CAD-like genes in Medicago trunculata, phylogenetic analysis, recombinant expression of His-tagged Mt-CAD2 wild-type and mutants in Escherichia coli strain Rosetta2 [Pan 2014]
Purification in Medicago truncatula: nickel affinity column chromatography [Zhao 2013]; recombinant His-tagged wild-type and mutant Mt-CAD2 enzymes by nickel affinity chromatography, tag cleavage by thrombin, benzamidine affinity chromatography to remove thrombin, and gel filtration [Pan 2014]; recombinant His-tagged wild-type Mt-CAD1 enzyme by nickel affinity chromatography, tag cleavage by thrombin, benzamidine affinity chromatography to remove thrombin, and gel filtration [Pan 2014]
Application in Medicago truncatula: synthesis (potential exploitation of rationally engineered forms of CAD2 for the targeted modification of monolignol composition in transgenic plants) [Pan 2014]
Names used in Medicago truncatula: CAD1 [Zhao 2013]; cinnamyl alcohol dehydrogenase 1 [Zhao 2013]; CAD [Pan 2014]; Mt-CAD1 [Pan 2014]; Mt-CAD2 [Pan 2014]

References:
[Li 2009] Li, X.; Yang, Y.; Yao, J.; Chen, G.; Li, X.; Zhang, Q.; Wu, C. FLEXIBLE CULM 1 encoding a cinnamyl-alcohol dehydrogenase controls culm mechanical strength in rice (2009), Plant Mol. Biol., 69, 685-697.
[Bhattacharyya 2016] Bhattacharyya, D.; Hazra, S.; Banerjee, A.; Datta, R.; Kumar, D.; Chakrabarti, S.; Chattopadhyay, S. Transcriptome-wide identification and characterization of CAD isoforms specific for podophyllotoxin biosynthesis from Podophyllum hexandrum (2016), Plant Mol. Biol., 92, 1-23.
[Sun 2013] Sun, Y.; Wu, Y.; Zhao, Y.; Han, X.; Lou, H.; Cheng, A. Molecular cloning and biochemical characterization of two cinnamyl alcohol dehydrogenases from a liverwort Plagiochasma appendiculatum (2013), Plant Physiol. Biochem., 70, 133-141.
[Zhao 2013] Zhao, Q.; Tobimatsu, Y.; Zhou, R.; Pattathil, S.; Gallego-Giraldo, L.; Fu, C.; Jackson, L.A.; Hahn, M.G.; Kim, H.; Chen, F.; Ralph, J.; Dixon, R.A. Loss of function of cinnamyl alcohol dehydrogenase 1 leads to unconventional lignin and a temperature-sensitive growth defect in Medicago truncatula (2013), Proc. Natl. Acad. Sci. USA, 110, 13660-13665.
[Pan 2014] Pan, H.; Zhou, R.; Louie, G.V.; Muehlemann, J.K.; Bomati, E.K.; Bowman, M.E.; Dudareva, N.; Dixon, R.A.; Noel, J.P.; Wang, X. Structural studies of cinnamoyl-CoA reductase and cinnamyl-alcohol dehydrogenase, key enzymes of monolignol biosynthesis (2014), Plant Cell, 26, 3709-3727.
[Dorairaj 2017] Dorairaj, D.; Ismail, M.R. Distribution of silicified microstructures, regulation of cinnamyl alcohol dehydrogenase and lodging resistance in silicon and paclobutrazol mediated Oryza sativa (2017), Front. Physiol., 8, 491 .
[Park 2018] Park, H.L.; Kim, T.L.; Bhoo, S.H.; Lee, T.H.; Lee, S.W.; Cho, M.H. Biochemical characterization of the rice cinnamyl alcohol dehydrogenase gene family (2018), Molecules, 23, 2659 .